Complex: GAIT complex
Species: Homo sapiens
Database: CORUM
Description: Human proteins are expressed in E. coli or insect cells.
Functions: regulation of translation; negative regulation of gene expression
Cell line: U937 cells; in vitro translation
Purification: affinity chromatography technology; coimmunoprecipitation
Reference: PMID 15479637

Subunits (4):
- EPRS1 (glutamyl-prolyl-tRNA synthetase 1): Bifunctional glutamate/proline--tRNA ligase
- GAPDH (glyceraldehyde-3-phosphate dehydrogenase): Glyceraldehyde-3-phosphate dehydrogenase
- RPL13A (ribosomal protein L13a): Large ribosomal subunit protein uL13
- SYNCRIP (synaptotagmin binding cytoplasmic RNA interacting protein): Heterogeneous nuclear ribonucleoprotein Q
